A KEGG ortholog group

## Reactions catalysed
* L-Serine + Indole <=> L-Tryptophan + H2O (R00674)
* Indoleglycerol phosphate <=> Indole + D-Glyceraldehyde 3-phosphate (R02340)
* L-Serine + Indoleglycerol phosphate <=> L-Tryptophan + D-Glyceraldehyde 3-phosphate + H2O (R02722)

## Pathways
* Glycine, serine and threonine metabolism (map00260)
* Phenylalanine, tyrosine and tryptophan biosynthesis (map00400)
* Metabolic pathways (map01100)
* Biosynthesis of secondary metabolites (map01110)
* Biosynthesis of amino acids (map01230)

## Modules
* Tryptophan biosynthesis, chorismate => tryptophan (M00023)

## Functional classification
* Enzymes > 4. Lyases > 4.2  Carbon-oxygen lyases > 4.2.1  Hydro-lyases > 4.2.1.20  tryptophan synthase

This ortholog is tryptophan synthase beta chain.
KEGG ortholog K01696
Symbol: trpB
EC: 4.2.1.20

## Genes in model organisms
* Arabidopsis thaliana (thale cress): TSB2, AT5G28237, TSB1
* Escherichia coli K-12 MG1655: trpB
* Bacillus subtilis subsp. subtilis 168: trpB
* Oryza sativa japonica (Japanese rice): 4344612
* Mycobacterium tuberculosis H37Rv: trpB
* Pseudomonas aeruginosa PAO1: trpB
* Synechocystis sp. PCC 6803: trpB

## Cross-references
* COG: COG0133
* GO: 0004834

## References
* Yanofsky C et al. The complete nucleotide sequence of the tryptophan operon of Escherichia coli. Nucleic Acids Res 9:6647-68 (1981) PMID:7038627
